Tetrahydrofolate interconversion in Rickettsia akari (strain Hartford)

Class: One-carbon metabolism

Member: Bifunctional protein FolD, gene folD (A1C_03455), UniProt A8GNK0, EC 1.5.1.5, 3.5.4.9
  (6R)-5,10-methylene-5,6,7,8-tetrahydrofolate + NADP(+) = (6R)-5,10-methenyltetrahydrofolate + NADPH [RHEA:22812]
  (6R)-5,10-methenyltetrahydrofolate + H2O = (6R)-10-formyltetrahydrofolate + H(+) [RHEA:23700]
  Evidence for the pathway: by sequence model
Member: Serine hydroxymethyltransferase, gene glyA (A1C_05770), UniProt A8GPR4, EC 2.1.2.1
  (6R)-5,10-methylene-5,6,7,8-tetrahydrofolate + glycine + H2O = (6S)-5,6,7,8-tetrahydrofolate + L-serine [RHEA:15481]
  Cofactors: pyridoxal 5'-phosphate
  Location: Cytoplasm
  Evidence for the pathway: by sequence model
